Siderophore biosynthesis in Cochliobolus heterostrophus (strain C4 / ATCC 48331 / race T) (Southern corn leaf blight fungus) (Bipolaris maydis)

Class: Siderophore biosynthesis

Member: Nonribosomal peptide synthetase 2, gene NPS2, UniProt Q5D6D7, EC 6.3.2.-
  Function: Nonribosomal peptide synthetase; part of the gene cluster that mediates the biosynthesis of hydroxamate-containing siderophores that play a critical role in virulence (PubMed:15755917, PubMed:17056706, PubMed:23980626). Cochliobolus heterostrophus produces extracellular coprogen-type siderophores including coprogen, neocoprogen I and neocoprogen II, as well as the intracellular siderophore ferricrocin (PubMed:17056706). The role of extracellular siderophores is to supply iron to the fungus during plant infection, and the intracellular ferricrocin is required for intracellular iron distribution and storage with a crucial role in ascus and ascospore development (PubMed:17056706, PubMed:17601875). SIDA2 catalyzes the conversion of L-ornithine to N(5)-hydroxyornithine, the first step in the biosynthesis of all hydroxamate-containing siderophores (PubMed:23980626). The assembly of extracellular coprogen-type siderophores is then performed by the nonribosomal peptide synthetase (NRPS) NPS6 whereas the intracellular siderophore ferricrocin is assembled by NPS2 (PubMed:17056706, PubMed:17601875).
  Evidence for the pathway: experimental (PMID:17601875)
Member: Nonribosomal peptide synthetase 6, gene NPS6, UniProt Q5D6D3, EC 6.3.2.-
  Function: Nonribosomal peptide synthetase; part of the gene cluster that mediates the biosynthesis of hydroxamate-containing siderophores that play a critical role in virulence (PubMed:15755917, PubMed:17056706, PubMed:23980626). Cochliobolus heterostrophus produces extracellular coprogen-type siderophores including coprogen, neocoprogen I and neocoprogen II, as well as the intracellular siderophore ferricrocin (PubMed:17056706). The role of extracellular siderophores is to supply iron to the fungus during plant infection, and the intracellular ferricrocin is required for intracellular iron distribution and storage with a crucial role in ascus and ascospore development (PubMed:17056706, PubMed:17601875). SIDA2 catalyzes the conversion of L-ornithine to N(5)-hydroxyornithine, the first step in the biosynthesis of all hydroxamate-containing siderophores (PubMed:23980626). The assembly of extracellular coprogen-type siderophores is then performed by the nonribosomal peptide synthetase (NRPS) NPS6 whereas the intracellular siderophore ferricrocin is assembled by NPS2 (PubMed:17056706, PubMed:17601875).
  Evidence for the pathway: experimental (PMID:17056706, PMID:23980626)
Member: L-ornithine N(5)-monooxygenase, gene SIDA2, UniProt N4WYI1, EC 1.14.13.196
  L-ornithine + NADPH + O2 = N(5)-hydroxy-L-ornithine + NADP(+) + H2O [RHEA:41508]
  L-ornithine + NADH + O2 = N(5)-hydroxy-L-ornithine + NAD(+) + H2O [RHEA:41512]
  Cofactors: FAD
  Evidence for the pathway: curator inference (PMID:23980626)
